MNXR136731: unspecific monooxygenase

Reaction: 5-FU (MNXM1368742) = Tegafur (MNXM9133)
Not balanced or not checked.
Compounds:
- 5-FU (MNXM1368742; seedM:cpd04810), C4H3FN2O2, charge 0, SMILES O=C1N=CC(F)C(=O)N1
- Tegafur (MNXM9133; chebi:32188), C8H9FN2O3, charge 0, SMILES O=C1NC(=O)N(C2CCCO2)C=C1F
EC numbers: 1.14.14.1 (unspecific monooxygenase)

The same reaction in each source database:
- ModelSEED rxn11753: Tegafur = 5-FU
